A KEGG reference pathway (all organisms)

Reaction sequence 1
1. beta-D-Glucose 6-phosphate => D-Glucono-1,5-lactone 6-phosphate. Reaction R02736: beta-D-Glucose 6-phosphate + NADP+ <=> D-Glucono-1,5-lactone 6-phosphate + NADPH + H+ [EC 1.1.1.363, 1.1.1.49]. Catalysed by glucose-6-phosphate 1-dehydrogenase (G6PD, zwf, K00036); hexose-6-phosphate dehydrogenase (H6PD, K13937). Genes: human G6PD, H6PD; budding yeast ZWF1; Arabidopsis G6PD4, G6PD3, G6PD5, G6PD2, G6PD1, G6PD6; E. coli zwf. Alternatively: Reaction R10907: beta-D-Glucose 6-phosphate + NAD+ <=> D-Glucono-1,5-lactone 6-phosphate + NADH + H+ [EC 1.1.1.363, 1.1.1.388]. Catalysed by glucose-6-phosphate 1-dehydrogenase (G6PD, zwf, K00036); NAD+ dependent glucose-6-phosphate dehydrogenase (azf, K19243). Genes: human G6PD; budding yeast ZWF1; Arabidopsis G6PD4, G6PD3, G6PD5, G6PD2, G6PD1, G6PD6; E. coli zwf.
2. D-Glucono-1,5-lactone 6-phosphate => 6-Phospho-D-gluconate. Reaction R02035: D-Glucono-1,5-lactone 6-phosphate + H2O <=> 6-Phospho-D-gluconate [EC 3.1.1.31]. Catalysed by 6-phosphogluconolactonase (PGLS, pgl, K01057); 6-phosphogluconolactonase (pgl, K07404); hexose-6-phosphate dehydrogenase (H6PD, K13937). Genes: human PGLS, H6PD; budding yeast SOL2, SOL4, SOL3, SOL1; Arabidopsis PGL1, PGL2, EMB2024, PGL4, PGL5; E. coli pgl.
3. 6-Phospho-D-gluconate => D-Ribulose 5-phosphate. Reaction R01528: 6-Phospho-D-gluconate + NADP+ <=> D-Ribulose 5-phosphate + CO2 + NADPH + H+ [EC 1.1.1.351, 1.1.1.44]. Catalysed by 6-phosphogluconate dehydrogenase (PGD, gnd, K00033). Genes: human PGD; budding yeast GND2, GND1; Arabidopsis AT1G64190, AT3G02360, AT5G41670; E. coli gnd. Alternatively: Reaction R10221: 6-Phospho-D-gluconate + NAD+ <=> D-Ribulose 5-phosphate + CO2 + NADH + H+ [EC 1.1.1.343, 1.1.1.351]. Catalysed by 6-phosphogluconate dehydrogenase (PGD, gnd, K00033). Genes: human PGD; budding yeast GND2, GND1; Arabidopsis AT1G64190, AT3G02360, AT5G41670; E. coli gnd.
4. Reaction R01529: D-Ribulose 5-phosphate <=> D-Xylulose 5-phosphate [EC 5.1.3.1]. Catalysed by ribulose-phosphate 3-epimerase (rpe, RPE, K01783). Genes: human RPE, RPEL1; budding yeast RPE1; Arabidopsis AT1G63290, AT3G01850, RPE; E. coli rpe.
5. From the product of step 3: D-Ribulose 5-phosphate <=> D-Ribose 5-phosphate. Reaction R01056: D-Ribose 5-phosphate <=> D-Ribulose 5-phosphate [EC 5.3.1.6]. Catalysed by ribose 5-phosphate isomerase A (rpiA, K01807); ribose 5-phosphate isomerase B (rpiB, K01808). Genes: human 101060545, RPIA; budding yeast RKI1; Arabidopsis RSW10, RPI2, EMB3119, AT5G44520; E. coli rpiA, rpiB.
6. D-Ribose 5-phosphate + D-Xylulose 5-phosphate <=> Sedoheptulose 7-phosphate + D-Glyceraldehyde 3-phosphate. Reaction R01641: Sedoheptulose 7-phosphate + D-Glyceraldehyde 3-phosphate <=> D-Ribose 5-phosphate + D-Xylulose 5-phosphate [EC 2.2.1.1]. Catalysed by transketolase (tktA, tktB, K00615). Genes: human TKT, TKTL1, TKTL2; budding yeast TKL2, TKL1; Arabidopsis AT2G45290, AT3G60750; E. coli tktB, tktA.
7. Reaction R08575: Sedoheptulose 7-phosphate + D-Glyceraldehyde 3-phosphate <=> D-Erythrose 4-phosphate + D-Fructose 6-phosphate [EC 2.2.1.2]. Catalysed by transaldolase (TALDO1, talB, K00616); transaldolase / glucose-6-phosphate isomerase (tal-pgi, K13810). Genes: human TALDO1; budding yeast NQM1, TAL1; Arabidopsis AT1G12230, TRA2; E. coli talB, talA.
8. D-Erythrose 4-phosphate + D-Xylulose 5-phosphate <=> D-Fructose 6-phosphate + D-Glyceraldehyde 3-phosphate. Reaction R01067: D-Fructose 6-phosphate + D-Glyceraldehyde 3-phosphate <=> D-Erythrose 4-phosphate + D-Xylulose 5-phosphate [EC 2.2.1.1]. Catalysed by transketolase (tktA, tktB, K00615). Genes: human TKT, TKTL1, TKTL2; budding yeast TKL2, TKL1; Arabidopsis AT2G45290, AT3G60750; E. coli tktB, tktA.
9. D-Fructose 6-phosphate <=> alpha-D-Glucose 6-phosphate. Reaction R13199: alpha-D-Glucose 6-phosphate <=> D-Fructose 6-phosphate [EC 5.3.1.9]. Catalysed by glucose-6-phosphate isomerase (GPI, pgi, K01810); glucose-6-phosphate isomerase, archaeal (pgi1, K06859); transaldolase / glucose-6-phosphate isomerase (tal-pgi, K13810); glucose/mannose-6-phosphate isomerase (pgi-pmi, K15916). Genes: human GPI; budding yeast PGI1; Arabidopsis PGI1, AT5G42740; E. coli pgi.
10. Reaction R02739: alpha-D-Glucose 6-phosphate <=> beta-D-Glucose 6-phosphate [EC 5.1.3.15, 5.3.1.9]. Catalysed by glucose-6-phosphate isomerase (GPI, pgi, K01810); glucose-6-phosphate isomerase, archaeal (pgi1, K06859); transaldolase / glucose-6-phosphate isomerase (tal-pgi, K13810); glucose/mannose-6-phosphate isomerase (pgi-pmi, K15916). Genes: human GPI; budding yeast PGI1; Arabidopsis PGI1, AT5G42740; E. coli pgi.

Reaction sequence 2
1. Reaction R05338: D-Ribulose 5-phosphate + Formaldehyde <=> D-arabino-Hex-3-ulose 6-phosphate [EC 4.1.2.43]. Catalysed by 3-hexulose-6-phosphate synthase (hxlA, K08093); bifunctional enzyme Fae/Hps (fae-hps, K13812); 3-hexulose-6-phosphate synthase / 6-phospho-3-hexuloisomerase (hps-phi, K13831).
2. Reaction R05339: D-arabino-Hex-3-ulose 6-phosphate <=> D-Fructose 6-phosphate [EC 5.3.1.27]. Catalysed by 6-phospho-3-hexuloisomerase (hxlB, K08094); 3-hexulose-6-phosphate synthase / 6-phospho-3-hexuloisomerase (hps-phi, K13831).
3. D-Fructose 6-phosphate => D-Fructose 1,6-bisphosphate. Reaction R00756: ATP + D-Fructose 6-phosphate <=> ADP + D-Fructose 1,6-bisphosphate [EC 2.7.1.11]. Catalysed by 6-phosphofructokinase 1 (pfkA, PFK, K00850); 6-phosphofructokinase 2 (pfkB, K16370); ATP-dependent phosphofructokinase / diphosphate-dependent phosphofructokinase (pfk, pfp, K21071); 6-phosphofructokinase (PFK9, K24182). Genes: human PFKL, PFKM, PFKP; budding yeast PFK1, PFK2; Arabidopsis PFK5, PFK3, PFK1, PFK6, PFK2, PFK7, PFK4; E. coli pfkA, pfkB.
4. D-Fructose 1,6-bisphosphate <=> D-Glyceraldehyde 3-phosphate. Reaction R01068: D-Fructose 1,6-bisphosphate <=> Glycerone phosphate + D-Glyceraldehyde 3-phosphate [EC 4.1.2.13]. Catalysed by fructose 1,6-bisphosphate aldolase/phosphatase (fbp, K01622); fructose-bisphosphate aldolase, class I (ALDO, K01623); fructose-bisphosphate aldolase, class II (FBA, fbaA, K01624); fructose-bisphosphate aldolase, class I (fbaB, K11645); fructose-bisphosphate aldolase / 6-deoxy-5-ketofructose 1-phosphate synthase (K16305); fructose-bisphosphate aldolase / 2-amino-3,7-dideoxy-D-threo-hept-6-ulosonate synthase (K16306). Genes: human ALDOA, ALDOB, ALDOC; budding yeast FBA1; Arabidopsis PDE345, FBA1, FBA6, FBA8, FBA7, FBA5, FBA2, FBA4; E. coli fbaA, fbaB.

Reaction sequence 3
1. beta-D-Glucose 6-phosphate => D-Glucono-1,5-lactone 6-phosphate. Reaction R02736 (G6PD, H6PD), as in step 1 of reaction sequence 1.
2. D-Glucono-1,5-lactone 6-phosphate => 6-Phospho-D-gluconate. Reaction R02035 (PGLS, pgl, H6PD), as in step 2 of reaction sequence 1.
3. 6-Phospho-D-gluconate => 2-Dehydro-3-deoxy-6-phospho-D-gluconate. Reaction R02036: 6-Phospho-D-gluconate <=> 2-Dehydro-3-deoxy-6-phospho-D-gluconate + H2O [EC 4.2.1.12]. Catalysed by phosphogluconate dehydratase (edd, K01690). Genes: E. coli edd.
4. Reaction R05605: 2-Dehydro-3-deoxy-6-phospho-D-gluconate <=> D-Glyceraldehyde 3-phosphate + Pyruvate [EC 4.1.2.14, 4.1.2.55]. Catalysed by 2-dehydro-3-deoxyphosphogluconate aldolase / (4S)-4-hydroxy-2-oxoglutarate aldolase (eda, K01625); 2-dehydro-3-deoxy-phosphogluconate/2-dehydro-3-deoxy-6-phosphogalactonate aldolase (kdpgA, K11395); 2-dehydro-3-deoxy-phosphogluconate aldolase (dgaF, K17463); 2-dehydro-3-deoxy-phosphogluconate/2-dehydro-3-deoxy-6-phosphogalactonate aldolase (kdgA, K28887). Genes: E. coli eda.

Reaction sequence 4
1. D-Ribose 5-phosphate <=> 5-Phospho-alpha-D-ribose 1-diphosphate. Reaction R01049: ATP + D-Ribose 5-phosphate <=> AMP + 5-Phospho-alpha-D-ribose 1-diphosphate [EC 2.7.6.1]. Catalysed by ribose-phosphate pyrophosphokinase (PRPS, prsA, K00948). Genes: human PRPS1L1, PRPS1, PRPS2; budding yeast PRS4, PRS2, PRS3, PRS1, PRS5; Arabidopsis PRS2, AT2G35390, AT2G44530; E. coli prs.

Reaction sequence 5
1. D-Gluconic acid => 2-Dehydro-3-deoxy-D-gluconate. Reaction R01538: D-Gluconic acid <=> 2-Dehydro-3-deoxy-D-gluconate + H2O [EC 4.2.1.140, 4.2.1.39]. Catalysed by gluconate/galactonate dehydratase (gnaD, K05308).
2. Reaction R08570: 2-Dehydro-3-deoxy-D-gluconate <=> D-Glyceraldehyde + Pyruvate [EC 4.1.2.51, 4.1.2.55]. Catalysed by 2-dehydro-3-deoxy-phosphogluconate/2-dehydro-3-deoxy-6-phosphogalactonate aldolase (kdpgA, K11395); 2-dehydro-3-deoxy-D-gluconate aldolase (kdgA, K18127).
3. New starting compound: D-Galactonate => 2-Dehydro-3-deoxy-D-galactonate. Reaction R03033: D-Galactonate <=> 2-Dehydro-3-deoxy-D-galactonate + H2O [EC 4.2.1.140, 4.2.1.6]. Catalysed by gluconate/galactonate dehydratase (gnaD, K05308).
4. 2-Dehydro-3-deoxy-D-galactonate => D-Glyceraldehyde + Pyruvate. Reaction R10616: 2-Dehydro-3-deoxy-D-galactonate <=> Pyruvate + D-Glyceraldehyde [EC 4.1.2.51, 4.1.2.55]. Catalysed by 2-dehydro-3-deoxy-phosphogluconate/2-dehydro-3-deoxy-6-phosphogalactonate aldolase (kdpgA, K11395); 2-dehydro-3-deoxy-D-gluconate aldolase (kdgA, K18127).
5. D-Glyceraldehyde => D-Glycerate. Reaction R10324: D-Glyceraldehyde + H2O + Acceptor <=> D-Glycerate + Reduced acceptor [EC 1.2.99.8]. Catalysed by glyceraldehyde dehydrogenase large subunit (cutA, K18020); glyceraldehyde dehydrogenase medium subunit (cutB, K18021); glyceraldehyde dehydrogenase small subunit (cutC, K18022). Alternatively: Reaction R10615: D-Glyceraldehyde + NADP+ + H2O <=> D-Glycerate + NADPH + H+ [EC 1.2.1.89]. Catalysed by D-glyceraldehyde dehydrogenase (NADP+) (gadh, K18128). Alternatively: Reaction R08571: D-Glyceraldehyde + H2O + Oxidized ferredoxin <=> D-Glycerate + H+ + Reduced ferredoxin [EC 1.2.7.5]. Catalysed by aldehyde:ferredoxin oxidoreductase (aor, K03738).

Reaction sequence 6
1. D-Gluconic acid => 2-Dehydro-3-deoxy-D-gluconate. Reaction R01538 (gnaD), as in step 1 of reaction sequence 5.
2. 2-Dehydro-3-deoxy-D-gluconate => 2-Dehydro-3-deoxy-6-phospho-D-gluconate. Reaction R01541: ATP + 2-Dehydro-3-deoxy-D-gluconate <=> ADP + 2-Dehydro-3-deoxy-6-phospho-D-gluconate [EC 2.7.1.178, 2.7.1.45]. Catalysed by 2-dehydro-3-deoxygluconokinase (kdgK, K00874); 2-dehydro-3-deoxyglucono/galactono-kinase (sskdgK, K18126); 2-dehydro-3-deoxyglucono/galactono-kinase (kdgK1_2, K28886). Genes: E. coli kdgK.
3. 2-Dehydro-3-deoxy-6-phospho-D-gluconate <=> D-Glyceraldehyde 3-phosphate + Pyruvate. Reaction R05605 (eda, kdpgA, dgaF, kdgA), as in step 4 of reaction sequence 3.
4. D-Glyceraldehyde 3-phosphate => 3-Phospho-D-glyceroyl phosphate. Reaction R01061: D-Glyceraldehyde 3-phosphate + Orthophosphate + NAD+ <=> 3-Phospho-D-glyceroyl phosphate + NADH + H+ [EC 1.2.1.12, 1.2.1.59]. Catalysed by glyceraldehyde 3-phosphate dehydrogenase (phosphorylating) (GAPDH, gapA, K00134); glyceraldehyde-3-phosphate dehydrogenase (NAD(P)+) (phosphorylating) (gap2, gapB, K00150). Genes: human GAPDH; budding yeast TDH3, TDH1, TDH2; Arabidopsis GAPC2, GAPCP-2, GAPCP-1, GAPC1; E. coli gapA. Alternatively: Reaction R01063: D-Glyceraldehyde 3-phosphate + Orthophosphate + NADP+ <=> 3-Phospho-D-glyceroyl phosphate + NADPH + H+ [EC 1.2.1.13, 1.2.1.59]. Catalysed by glyceraldehyde-3-phosphate dehydrogenase (NAD(P)+) (phosphorylating) (gap2, gapB, K00150).
5. 3-Phospho-D-glyceroyl phosphate => 3-Phospho-D-glycerate. Reaction R01512: ATP + 3-Phospho-D-glycerate <=> ADP + 3-Phospho-D-glyceroyl phosphate [EC 2.7.2.3]. Catalysed by phosphoglycerate kinase (PGK, pgk, K00927). Genes: human PGK1, PGK2; budding yeast PGK1; Arabidopsis AT1G56190, PGK, PGK1; E. coli pgk.

Further reactions
* 6-Phospho-D-gluconate => 6-Phospho-2-dehydro-D-gluconate. Reaction R02032: 6-Phospho-D-gluconate + NAD+ <=> 6-Phospho-2-dehydro-D-gluconate + NADH + H+ [EC 1.1.1.43]. Catalysed by phosphogluconate 2-dehydrogenase (K00032).
* 6-Phospho-D-gluconate => 6-Phospho-2-dehydro-D-gluconate. Reaction R02034: 6-Phospho-D-gluconate + NADP+ <=> 6-Phospho-2-dehydro-D-gluconate + NADPH + H+ [EC 1.1.1.43]. Catalysed by phosphogluconate 2-dehydrogenase (K00032).
* D-Xylulose 5-phosphate => D-Glyceraldehyde 3-phosphate. Reaction R01621: D-Xylulose 5-phosphate + Orthophosphate <=> Acetyl phosphate + D-Glyceraldehyde 3-phosphate + H2O [EC 4.1.2.9]. Catalysed by xylulose-5-phosphate/fructose-6-phosphate phosphoketolase (xfp, xpk, K01621).
* D-Glyceraldehyde 3-phosphate => 3-Phospho-D-glycerate. Reaction R01058: D-Glyceraldehyde 3-phosphate + NADP+ + H2O <=> 3-Phospho-D-glycerate + NADPH + H+ [EC 1.2.1.9, 1.2.1.90]. Catalysed by glyceraldehyde-3-phosphate dehydrogenase (NADP+) (gapN, K00131); glyceraldehyde-3-phosphate dehydrogenase [NAD(P)+] (gapN, K18978). Genes: Arabidopsis ALDH11A3.
* D-Glyceraldehyde 3-phosphate => 3-Phospho-D-glycerate. Reaction R10860: D-Glyceraldehyde 3-phosphate + NAD+ + H2O <=> 3-Phospho-D-glycerate + NADH + H+ [EC 1.2.1.90]. Catalysed by glyceraldehyde-3-phosphate dehydrogenase [NAD(P)+] (gapN, K18978).
* D-Fructose 6-phosphate <=> D-Fructose 1,6-bisphosphate. Reaction R00764: Diphosphate + D-Fructose 6-phosphate <=> Orthophosphate + D-Fructose 1,6-bisphosphate [EC 2.7.1.90]. Catalysed by diphosphate-dependent phosphofructokinase (pfp, PFP, K00895); ATP-dependent phosphofructokinase / diphosphate-dependent phosphofructokinase (pfk, pfp, K21071). Genes: Arabidopsis AT1G12000, AT1G20950, AT1G76550, MEE51.
* D-Fructose 1,6-bisphosphate => D-Fructose 6-phosphate. Reaction R00762: D-Fructose 1,6-bisphosphate + H2O <=> D-Fructose 6-phosphate + Orthophosphate [EC 3.1.3.11]. Catalysed by fructose-1,6-bisphosphatase I / sedoheptulose-1,7-bisphosphatase (fbp-SEBP, K01086); fructose 1,6-bisphosphate aldolase/phosphatase (fbp, K01622); fructose-1,6-bisphosphatase II (glpX, K02446); fructose-1,6-bisphosphatase I (FBP, fbp, K03841); fructose-1,6-bisphosphatase III (fbp3, K04041); fructose-1,6-bisphosphatase II / sedoheptulose-1,7-bisphosphatase (glpX-SEBP, K11532); fructose-bisphosphatase (gpm2, K28849). Genes: human FBP1, FBP2; budding yeast FBP1; Arabidopsis FBP, HCEF1, AT5G64380; E. coli yggF, glpX, fbp.
* D-Fructose 6-phosphate => D-Fructose 1,6-bisphosphate. Reaction R05805: ADP + D-Fructose 6-phosphate <=> AMP + D-Fructose 1,6-bisphosphate [EC 2.7.1.146]. Catalysed by ADP-dependent phosphofructokinase/glucokinase (pfkC, K00918).
* Reaction R02740: alpha-D-Glucose 6-phosphate <=> beta-D-Fructose 6-phosphate [EC 5.3.1.9]. Catalysed by glucose-6-phosphate isomerase (GPI, pgi, K01810); glucose-6-phosphate isomerase, archaeal (pgi1, K06859); transaldolase / glucose-6-phosphate isomerase (tal-pgi, K13810); glucose/mannose-6-phosphate isomerase (pgi-pmi, K15916). Genes: human GPI; budding yeast PGI1; Arabidopsis PGI1, AT5G42740; E. coli pgi.
* D-Gluconic acid => 6-Phospho-D-gluconate. Reaction R01737: ATP + D-Gluconic acid <=> ADP + 6-Phospho-D-gluconate [EC 2.7.1.12]. Catalysed by gluconokinase (idnK, gntK, K00851); gluconokinase (gntK, K25031). Genes: human IDNK; budding yeast YDR248C; Arabidopsis AT2G16790; E. coli gntK, idnK.
* D-Gluconic acid <=> 2-Keto-D-gluconic acid. Reaction R01739: D-Gluconic acid + NADP+ <=> 2-Keto-D-gluconic acid + NADPH + H+ [EC 1.1.1.215]. Catalysed by glyoxylate/hydroxypyruvate/2-ketogluconate reductase (ghrB, K00090); 2-ketogluconate reductase (K22229). Genes: E. coli ghrB.
* 2-Keto-D-gluconic acid => 6-Phospho-2-dehydro-D-gluconate. Reaction R02658: ATP + 2-Keto-D-gluconic acid <=> ADP + 6-Phospho-2-dehydro-D-gluconate [EC 2.7.1.13]. Catalysed by dehydrogluconokinase (kguK, K11441).
* D-Gluconic acid => 2-Keto-D-gluconic acid. Reaction R01741: D-Gluconic acid + FAD <=> 2-Keto-D-gluconic acid + FADH2 [EC 1.1.99.3]. Catalysed by gluconate 2-dehydrogenase alpha chain (K06151); gluconate 2-dehydrogenase gamma chain (K06152); gluconate 2-dehydrogenase (acceptor) , cytochrome c subunit (K06150).
* D-Glycerate => 2-Phospho-D-glycerate. Reaction R08572: D-Glycerate + ATP <=> 2-Phospho-D-glycerate + ADP [EC 2.7.1.165]. Catalysed by glycerate 2-kinase (gck, gckA, K11529). Genes: human GLYCTK.
* D-Glucose => D-Glucono-1,5-lactone. Reaction R00305: D-Glucose + Quinone <=> D-Glucono-1,5-lactone + Hydroquinone [EC 1.1.5.9]. Catalysed by glucose 1-dehydrogenase (FAD, quinone) (GLD, K00115); glucose dehydrogenase (gdh, K19813).
* D-Glucono-1,5-lactone => D-Gluconic acid. Reaction R01519: D-Glucono-1,5-lactone + H2O <=> D-Gluconic acid [EC 3.1.1.17]. Catalysed by gluconolactonase (gnl, RGN, K01053). Genes: human RGN.
* D-Ribose <=> D-Ribose 5-phosphate. Reaction R01051: ATP + D-Ribose <=> ADP + D-Ribose 5-phosphate [EC 2.7.1.15]. Catalysed by ribokinase (rbsK, RBKS, K00852). Genes: human RBKS; budding yeast RBK1; Arabidopsis AT1G17160; E. coli rbsK.
* Reaction R01057: alpha-D-Ribose 1-phosphate <=> D-Ribose 5-phosphate [EC 5.4.2.2, 5.4.2.7]. Catalysed by phosphoglucomutase (pgm, K01835); phosphopentomutase (deoB, K01839); phosphomannomutase / phosphoglucomutase (pmm-pgm, K15778); phosphoglucomutase / phosphopentomutase (PGM2, K15779); phosphopentomutase (ppm, K22199). Genes: human PGM1, PGM2; budding yeast PGM1, PGM2, PRM15; Arabidopsis PGM3, PGM2, PGM; E. coli pgm, yhfW, deoB.
* beta-D-Glucose <=> D-Glucono-1,5-lactone. Reaction R01520: beta-D-Glucose + NAD+ <=> D-Glucono-1,5-lactone + NADH + H+ [EC 1.1.1.47]. Catalysed by glucose 1-dehydrogenase (gdh, K00034).
* beta-D-Glucose <=> D-Glucono-1,5-lactone. Reaction R01521: beta-D-Glucose + NADP+ <=> D-Glucono-1,5-lactone + NADPH + H+ [EC 1.1.1.47]. Catalysed by glucose 1-dehydrogenase (gdh, K00034).
* beta-D-Glucose => D-Glucono-1,5-lactone. Reaction R01522: beta-D-Glucose + Oxygen <=> D-Glucono-1,5-lactone + Hydrogen peroxide [EC 1.1.3.4, 1.1.3.5]. Catalysed by hexose oxidase (HOX, K21840); glucose oxidase (GOX, K28748).
* 2-Amino-2-deoxy-D-gluconate => 2-Dehydro-3-deoxy-D-gluconate. Reaction R01544: 2-Amino-2-deoxy-D-gluconate <=> 2-Dehydro-3-deoxy-D-gluconate + Ammonia [EC 4.3.1.9]. Catalysed by glucosaminate ammonia-lyase (K22345).
* Sedoheptulose => Sedoheptulose 7-phosphate. Reaction R01844: ATP + Sedoheptulose <=> ADP + Sedoheptulose 7-phosphate [EC 2.7.1.14]. Catalysed by sedoheptulokinase (SHPK, K11214). Genes: human SHPK.
* Reaction R02749: 2-Deoxy-D-ribose 1-phosphate <=> 2-Deoxy-D-ribose 5-phosphate [EC 5.4.2.7]. Catalysed by phosphopentomutase (deoB, K01839); phosphoglucomutase / phosphopentomutase (PGM2, K15779); phosphopentomutase (ppm, K22199). Genes: human PGM2; E. coli yhfW, deoB.
* 2-Deoxy-D-ribose 5-phosphate <=> D-Glyceraldehyde 3-phosphate. Reaction R01066: 2-Deoxy-D-ribose 5-phosphate <=> D-Glyceraldehyde 3-phosphate + Acetaldehyde [EC 4.1.2.4]. Catalysed by deoxyribose-phosphate aldolase (deoC, DERA, K01619). Genes: human DERA; E. coli deoC.
* Deoxyribose <=> 2-Deoxy-D-ribose 5-phosphate. Reaction R02750: 2-Deoxy-D-ribose 5-phosphate + ADP <=> Deoxyribose + ATP [EC 2.7.1.15, 2.7.1.229]. Catalysed by ribokinase (rbsK, RBKS, K00852); deoxyribokinase (deoK, K28747). Genes: human RBKS; budding yeast RBK1; Arabidopsis AT1G17160; E. coli rbsK.
* D-Glucose => D-Glucono-1,5-lactone. Reaction R06620: D-Glucose + Ubiquinone <=> D-Glucono-1,5-lactone + Ubiquinol [EC 1.1.5.2]. Catalysed by quinoprotein glucose dehydrogenase (gcd, K00117). Genes: E. coli gcd.
* Reaction R06837: alpha-D-Ribose 1-phosphate <=> D-Ribose 1,5-bisphosphate.
* D-Ribose 1,5-bisphosphate => 5-Phospho-alpha-D-ribose 1-diphosphate. Reaction R06836: D-Ribose 1,5-bisphosphate + ATP <=> 5-Phospho-alpha-D-ribose 1-diphosphate + ADP [EC 2.7.4.23]. Catalysed by ribose 1,5-bisphosphokinase (phnN, K05774). Genes: E. coli phnN.
* Reaction R10555: D-Ribose 1,5-bisphosphate <=> D-Ribulose 1,5-bisphosphate [EC 5.3.1.29]. Catalysed by ribose 1,5-bisphosphate isomerase (K18237).
* D-Glucose => D-Glucono-1,5-lactone. Reaction R07147: D-Glucose + NADP+ <=> D-Glucono-1,5-lactone + NADPH + H+ [EC 1.1.1.119, 1.1.1.359, 1.1.1.360]. Catalysed by glucose/galactose 1-dehydrogenase (NADP+) (gdh2, gdhA, K18124); aldose 1-dehydrogenase [NAD(P)+] (ssgdh, K18125).
* 2-Amino-2-deoxy-D-gluconate => D-Glucosaminate-6-phosphate. Reaction R10407: 2-Amino-2-deoxy-D-gluconate + Protein N(pi)-phospho-L-histidine <=> D-Glucosaminate-6-phosphate + Protein histidine [EC 2.7.1.203]. Catalysed by D-glucosaminate PTS system EIIA component (dgaA, K17464); D-glucosaminate PTS system EIIB component (dgaB, K17465); D-glucosaminate PTS system EIIC component (dgaC, K17466); D-glucosaminate PTS system EIID component (dgaD, K17467).
* D-Glucosaminate-6-phosphate => 2-Dehydro-3-deoxy-6-phospho-D-gluconate. Reaction R10408: D-Glucosaminate-6-phosphate <=> 2-Dehydro-3-deoxy-6-phospho-D-gluconate + Ammonia [EC 4.3.1.29]. Catalysed by D-glucosaminate-6-phosphate ammonia-lyase (dgaE, K17468).
* alpha-D-Ribose 1-phosphate => D-Ribose 1,5-bisphosphate. Reaction R11535: ADP + alpha-D-Ribose 1-phosphate <=> AMP + D-Ribose 1,5-bisphosphate [EC 2.7.1.212]. Catalysed by alpha-D-ribose-1-phosphate 5-kinase (ADP) (K21056).
* alpha-D-Ribose 1-phosphate => D-Ribose 1,5-bisphosphate. Reaction R13089: alpha-D-Ribose 1-phosphate + ATP <=> D-Ribose 1,5-bisphosphate + ADP [EC 2.7.1.239]. Catalysed by alpha-D-ribose-1-phosphate 5-kinase (ATP) (K26208).

Other orthologs on the map
* glucose 1-dehydrogenase (gdh, K22969) [EC 1.1.1.47]

Name of this pathway: Pentose phosphate pathway
KEGG reference pathway map00030
Class: Metabolism > Carbohydrate metabolism

The pentose phosphate pathway is a process of glucose turnover that produces NADPH as reducing equivalents and pentoses as essential parts of nucleotides. There are two different phases in the pathway. One is irreversible oxidative phase in which glucose-6P is converted to ribulose-5P by oxidative decarboxylation, and NADPH is generated. The other is reversible non-oxidative phase in which phosphorylated sugars are interconverted to generate xylulose-5P, ribulose-5P, and ribose-5P. Phosphoribosyl pyrophosphate (PRPP) formed from ribose-5P is an activated compound used in the biosynthesis of histidine and purine/pyrimidine nucleotides. This pathway map also shows the Entner-Doudoroff pathway where 6-P-gluconate is dehydrated and then cleaved into pyruvate and glyceraldehyde-3P.

Modules
* Non-phosphorylative Entner-Doudoroff pathway, gluconate/galactonate => glycerate (M00309)
* Glucuronate degradation, glucuronate => pyruvate + glyceraldehyde-3P (M00061)
* Formaldehyde assimilation, ribulose monophosphate pathway (M00345)
* Pentose phosphate pathway (Pentose phosphate cycle) (M00004)
* PRPP biosynthesis, ribose-5P => PRPP (M00005)
* Pentose phosphate pathway, oxidative phase, glucose-6P => ribulose-5P (M00006)
* Pentose phosphate pathway, non-oxidative phase, fructose-6P => ribose-5P (M00007)
* Entner-Doudoroff pathway, glucose-6P => glyceraldehyde-3P + pyruvate (M00008)
* Semi-phosphorylative Entner-Doudoroff pathway, gluconate/galactonate => glycerate-3P (M00633)
* Galacturonate degradation, bacteria, galacturonate => pyruvate + glyceraldehyde-3P (M00631)
* Pentose phosphate pathway, archaea, fructose-6P => ribose-5P (M00580)
* Semi-phosphorylative Entner-Doudoroff pathway, gluconate => glycerate-3P (M00308)
* Pentose bisphosphate pathway (nucleoside degradation), archaea, nucleoside/NMP => 3-PGA/glycerone phosphate (M00968)

Related pathways
* Glycolysis / Gluconeogenesis (map00010)
* Pentose and glucuronate interconversions (map00040)
* Galactose metabolism (map00052)
* Purine metabolism (map00230)
* Pyrimidine metabolism (map00240)
* Histidine metabolism (map00340)
* Glyoxylate and dicarboxylate metabolism (map00630)
* Vitamin B6 metabolism (map00750)

Cross-references
* GO: 0006098

References
* Nishizuka Y (ed). [Metabolic Maps] (In Japanese) Tokyo Kagaku Dojin (1980)
* Nishizuka Y et al. [Cellular Functions and Metabolic Maps] (In Japanese) Tokyo Kagaku Dojin (1997)
* Michal G. Biochemical Pathways Wiley (1999)
* Hove-Jensen B et al. Escherichia coli phnN, encoding ribose 1,5-bisphosphokinase activity (phosphoribosyl diphosphate forming): dual role in phosphonate degradation and NAD biosynthesis pathways. J Bacteriol 185:2793-801 (2003) doi:10.1128/JB.185.9.2793-2801.2003
* Orita I et al. The ribulose monophosphate pathway substitutes for the missing pentose phosphate pathway in the archaeon Thermococcus kodakaraensis. J Bacteriol 188:4698-704 (2006) doi:10.1128/JB.00492-06
* Kato N et al. The physiological role of the ribulose monophosphate pathway in bacteria and archaea. Biosci Biotechnol Biochem 70:10-21 (2006) doi:10.1271/bbb.70.10
* Kouril T et al. Unraveling the function of the two Entner-Doudoroff branches in the thermoacidophilic Crenarchaeon Sulfolobus solfataricus P2. FEBS J 280:1126-38 (2013) doi:10.1111/febs.12106
* Reher M and Schonheit P. Glyceraldehyde dehydrogenases from the thermoacidophilic euryarchaeota Picrophilus torridus and Thermoplasma acidophilum, key enzymes of the non-phosphorylative Entner-Doudoroff pathway, constitute a novel enzyme family within the aldehyde dehydrogenase superfamily. FEBS Lett 580:1198-204 (2006) doi:10.1016/j.febslet.2006.01.029
* Reher M et al. The nonphosphorylative Entner-Doudoroff pathway in the thermoacidophilic euryarchaeon Picrophilus torridus involves a novel 2-keto-3-deoxygluconate- specific aldolase. J Bacteriol 192:964-74 (2010) doi:10.1128/JB.01281-09
* PubMed ids linked to this entry: 12700258, 16428816, 16458304, 16788179, 20023024, 23279921
